Curated chemical-gene interactions, Comparative Toxicogenomics Database
Organism: Cavia porcellus

The compound results in increased activity of protein:
- AHR (PMID 25654323)

Compound: 1,2,3,4,6,7,8-heptachlorodibenzodioxin (MeSH C046839)
